Reaction: 6-deoxotyphasterol (MNXM732428) [side 1] = 6-deoxotyphasterol (MNXM732428) [side 2]
Mass and charge balanced. Transport between compartments.

The same reaction in each source database:
- ModelSEED: 6-Deoxotyphasterol [inside] = 6-Deoxotyphasterol [outside]

Names: TR_met625_c_r; TR_met625_c_x

Source identifiers: ModelSEED rxn31908, ModelSEED rxn31911
MetaNetX MNXR180071
